Origin of SEK90
Targeted Genome Mining—From Compound Discovery to Biosynthetic Pathway Elucidation. Nils Gummerlich, et al. Microorganisms. 2020 Dec;8(12):2034. PMC7765855, F5
